HL 004
Mus musculus, Comparative Toxicogenomics Database, MeSH C092284

Effects on cell and tissue processes:
- HL 004 promotes the reaction [Cholesterol, LDL results in increased entry of bacterium into host cell], in Bone Marrow, Macrophages, Cells, Cultured (PMID 12183525)
- HL 004 results in increased entry of bacterium into host cell, in Bone Marrow, Macrophages, Cells, Cultured (PMID 12183525)
- HL 004 results in increased macropinocytosis, in Bone Marrow, Macrophages, Cells, Cultured (PMID 12183525)
